Regulator: BUD23-TRM112 methyltransferase complex
Type: complex
Organism: Homo sapiens
Identifier: SIGNOR-C662
Members: BUD23, TRMT112

Targets:
1. BUD23-TRM112 methyltransferase complex (complex) up-regulates Protein_methylation (phenotype) (indirect). PMID 34948388